Pathway figure: The core pathway of Notch signaling
Paper: Dynamic Expression of Notch Signaling Genes in Neural Stem/Progenitor Cells. Hiromi Shimojo, et al. Front Neurosci. 2011;5:78. PMC3116140, F2
Possible Homo sapiens genes, matched automatically to the figure's text: NUMB, HES5, HES1, RBPJ

Caption: The core pathway of Notch signaling. Proneural genes such as Mash1 and Ngn2 promote neuronal differentiation and induce the expression of Dll1, which in turn activates Notch in neighboring cells. Upon activation of Notch, the Notch intracellular domain (NICD) is released from the transmembrane portion and transferred to the nucleus, where it forms a complex with the DNA-binding protein Rbpj and the transcriptional co-activator Maml. The NICD–Rbpj–Maml complex induces the expression of transcriptional repressor genes such as Hes1 and Hes5. Hes1 and Hes5 then repress the expression of proneural genes and Dll1, thereby leading to the maintenance of neural stem/progenitor cells. Numb inhibits Notch signaling and induces neuronal differentiation.
